Organism: Homo sapiens

Steps (the source gives no order):

(1) Inactivation of over-expressed wild type EGFR by Cetuximab recombinant antibody
Inputs: C225 (6882) [extracellular region] + EGFR [plasma membrane]
Outputs: EGFR:Cetuximab [plasma membrane]
Cetuximab binds to the extracellular domain of EGFR and blocks ligand binding, leading to receptor inactivation, internalization and degradation. Cetuximab is approved for combination therapy and monotherapy of metastatic colorectal cancer and advanced squamous cell carcinoma of head and neck in patients whose tumors over-express wild-type EGFR protein, usually due to amplification of EGFR gene.
Where:
  EGFR:Cetuximab = complex of C225 (6882), EGFR
References, PMID: 16314626, 15269313, 15837620

(2) Covalent tyrosine kinase inhibitors bind and inhibit wild-type EGF:EGFR dimers
Inputs: EGF-like ligands:EGFR dimer [plasma membrane] + 2 Irreversible EGFR TKIs [cytosol]
Outputs: EGF:EGFR Dimer:irrevTKIs [plasma membrane]
Covalent (irreversible) TKIs, pelitinib, WZ4002, HKI-272, canertinib and afatinib, inhibit the wild-type EGFR through formation of the covalent bond with the cysteine residue C397.
Where:
  EGF-like ligands:EGFR dimer = complex of 2 EGFR:EGF-like ligands
  EGFR:EGF-like ligands = complex of EGF-like ligands, EGFR
  EGF-like ligands = any of EGF, TGFA(40-89), AREG(101-187), EPGN(23-154), BTC(32-111), EREG(63-108), HBEGF(63-148)
  Irreversible EGFR TKIs = any of Irreversible EGFR-specific TKIs, Irreversible anti-EGFRplus TKIs
  Irreversible EGFR-specific TKIs = any of EKB-569, WZ4002
  EKB-569 = pelitinib [Guide to Pharmacology:7644]
  WZ4002 = WZ4002 [Guide to Pharmacology:9176]
  Irreversible anti-EGFRplus TKIs = any of HKI-272, CI-1033, Afatinib
  HKI-272 = neratinib [Guide to Pharmacology:5686]
  CI-1033 = canertinib [Guide to Pharmacology:5675]
  Afatinib = afatinib [Guide to Pharmacology:5667]
  EGF:EGFR Dimer:irrevTKIs = complex of EGF-like ligands:EGFR dimer, Irreversible EGFR TKIs
References, PMID: 20033049
Follows, from another pathway: EGFR dimerization

Genes (9): 6882, AREG, BTC, EGF, EGFR, EPGN, EREG, HBEGF, TGFA

Name of the pathway: Inhibition of Signaling by Overexpressed EGFR
Reactome R-HSA-5638303

Parent pathway: Signaling by Overexpressed Wild-Type EGFR in Cancer

Recombinant monoclonal antibody Cetuximab acts as an antagonist of EGFR ligand binding, and is approved for the treatment of tumors that over-express wild-type EGFR receptor (Cunningham et al. 2004, Li et al. 2005, Burtness et al. 2005). Effective concentrations of covalent tyrosine kinase inhibitors (TKIs) inhibit wild-type EGFR, causing severe side effects (Zhou et al. 2009). Hence, covalent TKIs have not shown much promise in clinical trials (Reviewed by Pao and Chmielecki in 2010).
References, PMID: 16314626, 20033049, 20966921, 15269313, 15837620